This study elucidates that FoxM1 functions to impede the ubiquitin proteasome-mediated degradation of Smad4, consequently stabilizing it
A FoxM1/Smad4 positive feedback loop promotes pancreatic cancer progression. Banzhan Ruan, et al. Cell Death Dis. 2026 Dec;17(1). PMC13181101, F0

This study elucidates that FoxM1 functions to impede the ubiquitin proteasome-mediated degradation of Smad4, consequently stabilizing it. Following nuclear translocation, Smad4 binds to the FoxM1 promoter region, initiating FoxM1 expression and establishing a positive feedback loop. This loop plays a pivotal role in promoting pancreatic cancer development and migration by aberrantly activating the TGF-β pathway

Candidate Homo sapiens genes, from OCR of the figure and alias matching: SMAD2, SMAD3, SMAD4, FOXM1
